N4BP1: pathway-derived functional interactions
Reactome functional interaction network. Organism: Homo sapiens.

N4BP1 is functionally linked, without direction, to [catalysis, inhibition] CASP8.
N4BP1 is functionally linked, without direction, to [same complex, shared input] IKBKG.